Pathway: UDP-N-acetyl-alpha-D-glucosamine biosynthesis
Organism: Glaesserella parasuis serovar 5 (strain SH0165) (Haemophilus parasuis)

Class: Nucleotide-sugar biosynthesis

Sub-pathway: N-acetyl-alpha-D-glucosamine 1-phosphate from alpha-D-glucosamine 6-phosphate (route II)
Step 2 of 2: Bifunctional protein GlmU, gene glmU (HAPS_0214), UniProt B8F3K4, EC 2.7.7.23, 2.3.1.157
  alpha-D-glucosamine 1-phosphate + acetyl-CoA = N-acetyl-alpha-D-glucosamine 1-phosphate + CoA + H(+) [RHEA:13725]
  N-acetyl-alpha-D-glucosamine 1-phosphate + UTP + H(+) = UDP-N-acetyl-alpha-D-glucosamine + diphosphate [RHEA:13509]
  Cofactors: Mg(2+)
  Location: Cytoplasm
  Function: Catalyzes the last two sequential reactions in the de novo biosynthetic pathway for UDP-N-acetylglucosamine (UDP-GlcNAc). The C-terminal domain catalyzes the transfer of acetyl group from acetyl coenzyme A to glucosamine-1-phosphate (GlcN-1-P) to produce N-acetylglucosamine-1-phosphate (GlcNAc-1-P), which is converted into UDP-GlcNAc by the transfer of uridine 5-monophosphate (from uridine 5-triphosphate), a reaction catalyzed by the N-terminal domain.
  Evidence for the pathway: by sequence model

Sub-pathway: UDP-N-acetyl-alpha-D-glucosamine from N-acetyl-alpha-D-glucosamine 1-phosphate
Step 1 of 1: Bifunctional protein GlmU, gene glmU (HAPS_0214), UniProt B8F3K4, EC 2.7.7.23, 2.3.1.157
  alpha-D-glucosamine 1-phosphate + acetyl-CoA = N-acetyl-alpha-D-glucosamine 1-phosphate + CoA + H(+) [RHEA:13725]
  N-acetyl-alpha-D-glucosamine 1-phosphate + UTP + H(+) = UDP-N-acetyl-alpha-D-glucosamine + diphosphate [RHEA:13509]
  Cofactors: Mg(2+)
  Location: Cytoplasm
  Function: Catalyzes the last two sequential reactions in the de novo biosynthetic pathway for UDP-N-acetylglucosamine (UDP-GlcNAc). The C-terminal domain catalyzes the transfer of acetyl group from acetyl coenzyme A to glucosamine-1-phosphate (GlcN-1-P) to produce N-acetylglucosamine-1-phosphate (GlcNAc-1-P), which is converted into UDP-GlcNAc by the transfer of uridine 5-monophosphate (from uridine 5-triphosphate), a reaction catalyzed by the N-terminal domain.
  Evidence for the pathway: by sequence model
